cell migration-inducing and hyaluronan-binding protein
KEGG ortholog K19031
Symbol: CEMIP, KIAA1199
EC: 3.2.1.35

Functional classification
- KEGG Orthology (KO) > Brite Hierarchies > Protein families: signaling and cellular processes > Glycosaminoglycan binding proteins
- Enzymes > 3. Hydrolases > 3.2  Glycosylases > 3.2.1  Glycosidases, i.e. enzymes that hydrolyse O- and S-glycosyl compounds > 3.2.1.35  hyaluronoglucosaminidase
- Glycosaminoglycan binding proteins > Hyaluronan > Cell surface receptors

Genes in model organisms
- Homo sapiens (human): CEMIP
- Mus musculus (house mouse): Cemip
- Rattus norvegicus (rat): Cemip
- Danio rerio (zebrafish): cemip

Cross-references
- GO: 0004415

References
- Yoshida H et al. KIAA1199, a deafness gene of unknown function, is a new hyaluronan binding protein involved in hyaluronan depolymerization. Proc Natl Acad Sci U S A 110:5612-7 (2013) doi:10.1073/pnas.1215432110
